adrenergic 7tm a
Organism: Homo sapiens
Source: HPMR, functional category of intercellular communication
Parent category: receptor

Members (10):
- ADRA1A, ADRA1B, ADRA1D, ADRA2A, ADRA2B, ADRA2C, ADRB1, ADRB2, ADRB3, GPR161